Cosmic Dust
Rattus norvegicus, Comparative Toxicogenomics Database, MeSH D019443

Cosmic Dust results in increased expression of mRNA:
- Csf2rb, Fos, Foxo3, Gab1, Grb2, Hgf, Ikbkg, Il10ra, Il13ra1, Il16, Il1a, Il1r1, Mapk1, Met, Pik3ca, Pik3cb, Pik3r1, Tnfrsf11b, Txlna, Tyk2, Uba3 (PMID 38621634)

Cosmic Dust results in decreased expression of mRNA:
- Anpep, Birc3, Csf2, Gclm, Gls, Gpx1, Gstm1, Gstt3, Il1b, Il1r2, Nfe2l1, Ptgs1, Slc1a5, Sod1, Txnrd2, Uba52 (PMID 38621634)

Cosmic Dust results in increased expression of protein:
- Il1b, Mmp1, Sod2 (PMID 38621634)

Cosmic Dust results in decreased expression of protein:
- Nox4 (PMID 38621634)

Effects on cell and tissue processes:
- Cosmic Dust results in increased positive regulation of inflammatory response, in Lung, Bronchi, Pulmonary Alveoli (PMID 38621634)
- Cosmic Dust results in increased positive regulation of lipid catabolic process, in Lung (PMID 38621634)
